Regulator: CCAR1 (cell division cycle and apoptosis regulator 1)
Species: Homo sapiens
Database: CollecTRI2
Regulator class: transcription cofactor
Content: signed links from curated resources and from text mining of abstracts (ExTRI2); counts in brackets are statements of an increase or a decrease

Activated targets (10):
- AR (androgen receptor): ExTRI2; PMID 23887938
- CD274 (CD274 molecule): ExTRI2; PMID 36932387
- CEBPA (CCAAT enhancer binding protein alpha): ExTRI2; PMID 24811171
- CEBPD (CCAAT enhancer binding protein delta): ExTRI2; PMID 24811171
- CYP3A4 (cytochrome P450 family 3 subfamily A member 4): ExTRI2; PMID 30397001
- HBG1 (hemoglobin subunit gamma 1): ExTRI2; PMID 24245781
- NEUROD1 (neuronal differentiation 1): ExTRI2; PMID 22266316
- NR1I3 (nuclear receptor subfamily 1 group I member 3): ExTRI2; PMID 30397001
- PPARG (peroxisome proliferator activated receptor gamma): ExTRI2; PMID 24811171
- UGT1A1 (UDP glucuronosyltransferase family 1 member A1): ExTRI2 (2 up, 0 down); PMID 30397001

Targets with no sign in the literature, given a positive sign by the database's default rules (3):
- CYP2B6 (cytochrome P450 family 2 subfamily B member 6): ExTRI2; PMID 30397001
- HSPG2 (heparan sulfate proteoglycan 2): ExTRI2; PMID 29748380
- KLK3 (kallikrein related peptidase 3): ExTRI2; PMID 23887938
